# 9,13-epoxylabd-14-ene synthase
EC 4.2.3.189
Class: Lyases > Carbon-oxygen lyases > Acting on phosphates
Systematic name: peregrinol-diphosphate diphosphate-lyase [(13R)-9,13-epoxylabd-14-ene-forming]
Also called: ELS (gene name); TPS2 (gene name) (ambiguous); peregrinol-diphosphate diphosphate-lyase (9,13-epoxylabd-14-ene-forming)

Reaction:
* peregrinol diphosphate = (13R)-9,13-epoxylabd-14-ene + diphosphate

Reactions in KEGG:
* Peregrinol diphosphate <=> (13R)-9,13-Epoxylabd-14-ene + Diphosphate (R11856)

Substrates:
* peregrinol diphosphate

Products:
* (13R)-9,13-epoxylabd-14-ene; diphosphate

Comment:
* Isolated from the plants Marrubium vulgare (white horehound) and Vitex agnus-castus (chaste tree). Involved in marrubiin biosynthesis.

History:
* EC 4.2.3.189 created 2017

References:
* Zerbe P et al. Diterpene synthases of the biosynthetic system of medicinally active diterpenoids in Marrubium vulgare. Plant J 79:914-27 (2014) PMID:24990389
* Heskes AM et al. Biosynthesis of bioactive diterpenoids in the medicinal plant Vitex agnus-castus. Plant J 93:943-958 (2018) PMID:29315936
